A KEGG ortholog group

The ortholog described above: Demerecviridae metallopeptidase
KEGG ortholog K26822
